MNXR177303: RXN-8738.c

Reaction: beta-Peltatin A methyl ether + O2 = 5-Methoxypodophyllotoxin + H2O
Not balanced or not checked.
Compounds:
- beta-Peltatin A methyl ether (MNXM13301; chebi:10437), C23H24O8, charge 0, SMILES COC1=CC([C@@H]2C3=C(C[C@H]4COC(=O)[C@@H]42)C(OC)=C2OCOC2=C3)=CC(OC)=C1OC
- O2 (MNXM735438; chebi:15379), O2, charge 0, SMILES O=O
- 5-Methoxypodophyllotoxin (MNXM14987; chebi:188507), C23H24O9, charge 0, SMILES COC1=CC([C@@H]2C3=C(C(OC)=C4OCOC4=C3)[C@H](O)[C@H]3COC(=O)[C@H]23)=CC(OC)=C1OC
- H2O (WATER; mnx:WATER), H2O, charge 0, SMILES [H]O[H]
EC numbers: 1.-.-.-

The same reaction in each source database:
- ModelSEED rxn25116 (RXN-8738.c): O2 + 2 H+ + beta-Peltatin A methyl ether = H2O + 6-methoxypodophyllotoxin
